trans,cis-tetradec-2,4-enoyl-acp (cpd16610) in ModelSEED biochemistry

Formed in:
- cis-3-hydroxytetradec-4-enoyl-acp <=> H2O + trans,cis-tetradec-2,4-enoyl-acp (rxn12312)
Consumed in:
- NADH + trans,cis-tetradec-2,4-enoyl-acp <=> NAD + cis-tetradec-4-enoyl-acp (rxn12311)